Pathway figure: Coordinative regulation of plants growth and development by light and circadian clock
Paper: Coordinative regulation of plants growth and development by light and circadian clock. Chen Su, et al. aBIOTECH. 2021 Jun;2(2):176-189. PMC9590570, F3
Candidate Homo sapiens genes, from OCR of the figure and alias matching: CRY2, COP1, ELF3, EHD1

Caption: Diagrams showing the photoperiodic flowering regulated by light signals and circadian clock in several typical plants. a In Arabidopsis, a facultative long-day plants, CO and FT function as central components for photoperiodic flowering, regulated by clock components and light signals transcriptionally and post-transcriptionally. b In SD plants soybean, E1 has been identified as the main pathway to regulate photoperiodic flowering, which is regulated by light signal and circadian clock, and regulate GmFTs with different functions. c CO-FT signaling module is conserved in rice, a SD monocot, but Hd1, a homology of CO, has opposite effects on flowering time regulation under LD and SD. In addition, rice has evolved a few unique components and pathways to control heading date, such as Ehd1 and Ghd7. d In LD monocot wheat, PRR proteins are required for photoperiod sensitivity, and other mechanisms need to be further studied
